MNXR170672: reaction in the MetaNetX namespace

Reaction: apo--[retinol-binding protein] + 2-octanoyl-sn-glycero-3-phosphocholine + all-trans-retinyl octanoate = all-trans-retinol--[retinol-binding protein] + 1,2-dioctanoyl-sn-glycero-3-phosphocholine
Not balanced or not checked.
Compounds:
- apo--[retinol-binding protein] (MNXM1090890; rheaG:14426)
- 2-octanoyl-sn-glycero-3-phosphocholine (MNXM481089; chebi:140082), C16H34NO7P, charge 0, SMILES CCCCCCCC(=O)O[C@H](CO)COP(=O)([O-])OCC[N+](C)(C)C
- all-trans-retinyl octanoate (MNXM746053; chebi:140084), C28H44O2, charge 0, SMILES CCCCCCCC(=O)OC/C=C(C)/C=C/C=C(C)/C=C/C1=C(C)CCCC1(C)C
- all-trans-retinol--[retinol-binding protein] (MNXM1090891; rheaG:14428)
- 1,2-dioctanoyl-sn-glycero-3-phosphocholine (MNXM70754; chebi:78228), C24H48NO8P, charge 0, SMILES CCCCCCCC(=O)OC[C@H](COP(=O)([O-])OCC[N+](C)(C)C)OC(=O)CCCCCCC

The same reaction in each source database:
- Rhea 56240: 1,2-dioctanoyl-sn-glycero-3-phosphocholine + all-trans-retinol--[retinol-binding protein] = 2-octanoyl-sn-glycero-3-phosphocholine + all-trans-retinyl octanoate + apo--[retinol-binding protein]
